Pathway figure: Proposed model depicting the involvement of TIPE2 in the RIG-I signaling pathway
Paper: Tumor Necrosis Factor-α-Induced Protein 8-Like 2 Negatively Regulates Innate Immunity Against RNA Virus by Targeting RIG-I in Macrophages. Ziqi Zou, et al. Front Immunol. 2021;12:642715. PMC8017232, F7
Candidate Homo sapiens genes, from OCR of the figure and alias matching: CTD, MAVS, TBK1, IRF3

Caption: Proposed model depicting the involvement of TIPE2 in the RIG-I signaling pathway. In the resting state, TIPE2 promotes the maintenance of the inactive state of RIG-I by binding to the CARD and CTD domains. Following RNA viral infection, the decreased expression of TIPE2 may promote the conformational changes of RIG-I, which allows CARD–CARD interactions between RIG-I and MAVS. These, in turn, activate downstream signaling and ultimately establish the antiviral state of the host.
